Text mining of the figure suggests these Homo sapiens genes: GCK, GPI, FAP, PFKM, NIN, ALDOA, ALDOB, GAPDH, GAPDHS, PGAM2, GOT2, PRLR, LDHB, PC, PDHA1, PAH, DLAT, PDHB, DLD

Caption: (A) Pathway maps generated using GenMapp depicting increased glycolytic protein expression in differentiated intestinal epithelial cells relative to crypt cells. The intensity of red indicates the extent to which protein expression is elevated in the villus fraction. (B) Corresponding mRNA levels of glycolytic genes are upregulated in the villus fraction in mouse small intestine (n=4 mice). Red asterix indicates statistical significance (P<0.05) as assessed using a paired t-test. (C) Increased glycolytic gene expression following butyrate induced differentiation of Caco-2 colon cancer cells. Caco-2 cells were treated with 5 mM butyrate for 72 hours and changes in gene expression determined using 27,000 feature cDNA microarrays. For B and C, the intensity of red indicates the extent to which gene expression is elevated in the villus fraction, as indicated in the figure legend.
Paper: Proteomic changes during intestinal cell maturation in vivo. Jinsook Chang, et al. J Proteomics. ;71(5):530-546. PMC2655360, F7
Pathway figure: Pathway maps generated using GenMapp depicting increased glycolytic protein expression in differentiated intestinal epithelial cells relative to crypt cells
